Curated chemical-gene interactions, Comparative Toxicogenomics Database
Organism: Caenorhabditis elegans

Interactions in context:
- the compound results in decreased activity of [UNC-49 protein alternative form binds to UNC-49 protein alternative form] (PMID 12642390)

Compound: Pregnanolone (MeSH D011280)
